Reaction: 2,3-dimethyl-6-phytylbenzene-1,4-diol + NADP(+) = gamma-tocopherol + NADPH
Not balanced or not checked.
Compounds:
- 2,3-dimethyl-6-phytylbenzene-1,4-diol (MNXM4266; chebi:75921), C28H48O2, charge 0, SMILES CC1=C(O)C=C(C/C=C(\C)CCC[C@H](C)CCC[C@H](C)CCCC(C)C)C(O)=C1C
- NADP(+) (MNXM5; chebi:58349), C21H25N7O17P3, charge -3, SMILES NC(=O)C1=CC=C[N+]([C@@H]2O[C@H](COP(=O)([O-])OP(=O)([O-])OC[C@H]3O[C@@H](N4C=NC5=C4N=CN=C5N)[C@H](OP(=O)([O-])[O-])[C@@H]3O)[C@@H](O)[C@H]2O)=C1
- gamma-tocopherol (MNXM733034; chebi:18185), C28H48O2, charge 0, SMILES CC1=C(O)C=C2CC[C@@](C)(CCC[C@H](C)CCC[C@H](C)CCCC(C)C)OC2=C1C
- NADPH (MNXM738702; chebi:57783), C21H26N7O17P3, charge -4, SMILES NC(=O)C1=CN([C@@H]2O[C@H](COP(=O)([O-])OP(=O)([O-])OC[C@H]3O[C@@H](N4C=NC5=C4N=CN=C5N)[C@H](OP(=O)([O-])[O-])[C@@H]3O)[C@@H](O)[C@H]2O)C=CC1

The same reaction in each source database:
- ModelSEED: NADPH + gamma-Tocopherol = NADP + H+ + 2,3-Dimethyl-5-phytylquinol

Names: quinone reductase; DT-diaphorase; NAD(P)H dehydrogenase; NAD(P)H dehydrogenase (quinone); NAD(P)H menadione reductase; NAD(P)H-quinone dehydrogenase; NAD(P)H-quinone oxidoreductase; NAD(P)H2 dehydrogenase (quinone); NAD(P)H: (quinone-acceptor)oxidoreductase; NAD(P)H: menadione oxidoreductase; NAD(P)H:(quinone-acceptor) oxidoreductase; NAD(P)H:quinone oxidoreductase; NADH-menadione reductase; NQO1; NQOR-RXN.c.metaexp.DMPBQ_GAMA-TOCOPHEROL_NADP_NADPH; QR1; dehydrogenase, reduced nicotinamide adenine dinucleotide (phosphate, quinone); diaphorase; flavoprotein NAD(P)H-quinone reductase; menadione oxidoreductase; menadione reductase; naphthoquinone reductase; p-benzoquinone reductase; phylloquinone reductase; reduced NAD(P)H dehydrogenase; reduced nicotinamide-adenine dinucleotide (phosphate) dehydrogenase; viologen accepting pyridine nucleotide oxidoreductase; vitamin K reductase; vitamin-K reductase; NQOR-RXN.d.metaexp.DMPBQ_GAMA-TOCOPHEROL_NADP_NADPH
EC numbers: 1.6.5.2 (NAD(P)H dehydrogenase (quinone))
Source identifiers: ModelSEED rxn36846, ModelSEED rxn36928
MetaNetX MNXR182084
